Reaction: S-adenosyl-L-methionine:cobalt-precorrin-5B (C1)-methyltransferase
KEGG reaction R07773

## Equation
Cobalt-precorrin 5B + S-Adenosyl-L-methionine <=> Cobalt-precorrin 6 + S-Adenosyl-L-homocysteine

## Compounds
  S-Adenosyl-L-methionine (C00019, C15H22N6O5S)
  S-Adenosyl-L-homocysteine (C00021, C14H20N6O5S)
  Cobalt-precorrin 6 (C11542, C44H53CoN4O16)
  Cobalt-precorrin 5B (C16243, C43H50CoN4O16)

## Substrate-product pairs
  S-Adenosyl-L-methionine / S-Adenosyl-L-homocysteine (RC00003)
  Cobalt-precorrin 6 / Cobalt-precorrin 5B (RC02051)

## Pathways
  Porphyrin metabolism (map00860)
  Metabolic pathways (map01100)
  Biosynthesis of cofactors (map01240)

## Modules
  Cobalamin biosynthesis, anaerobic, uroporphyrinogen III => sirohydrochlorin => cobyrinate a,c-diamide (M00924)

## Enzymes
  cobalt-precorrin-5B (C1)-methyltransferase (EC 2.1.1.195)

## Orthologs
  cobalt-precorrin-5B (C1)-methyltransferase (cbiD, K02188)

## Cross-references
  RHEA: 26288
